Module: GDP-D-Rha4NFormyl biosynthesis, GDP-Man => GDP-D-Rha4N => GDP-D-Rha4NFormyl
KEGG module M01034
Class: Pathway modules > Glycan metabolism > Nucleotide sugar biosynthesis

[Reaction steps]
1. GDP-mannose => GDP-4-dehydro-6-deoxy-D-mannose. GDP-mannose <=> GDP-4-dehydro-6-deoxy-D-mannose + H2O (R00888, EC 4.2.1.47); catalysed by GDPmannose 4,6-dehydratase (gmd, GMDS, K01711). Genes: human GMDS; Arabidopsis MUR1, GMD1; E. coli gmd.
2. GDP-4-dehydro-6-deoxy-D-mannose => GDP-4-amino-4,6-dideoxy-alpha-D-mannose. GDP-4-amino-4,6-dideoxy-alpha-D-mannose + 2-Oxoglutarate <=> GDP-4-dehydro-6-deoxy-D-mannose + L-Glutamate (R10460, EC 2.6.1.102); catalysed by perosamine synthetase (per, rfbE, K13010).
3. GDP-4-amino-4,6-dideoxy-alpha-D-mannose => GDP-N-formyl-alpha-D-perosamine. 10-Formyltetrahydrofolate + GDP-4-amino-4,6-dideoxy-alpha-D-mannose <=> Tetrahydrofolate + GDP-N-formyl-alpha-D-perosamine (R12790, EC 2.1.2.14); catalysed by GDP-perosamine N-formyltransferase (wbkC, K00607).

[Required orthologs, block by block]
1. GDPmannose 4,6-dehydratase (gmd, GMDS, K01711)
2. perosamine synthetase (per, rfbE, K13010)
3. GDP-perosamine N-formyltransferase (wbkC, K00607)

[Logical definition]
K01711 K13010 K00607

[Organisms with the complete set]
- 43 genomes: Bacteria 43
- Including Yersinia enterocolitica subsp. palearctica 105.5R(r) (serotype:O:9), Yersinia enterocolitica 2516-87, Brucella melitensis bv. 1 16M, Brucella melitensis bv. 1 16M, Brucella melitensis ATCC 23457, Brucella melitensis M28

[Pathways]
- O-Antigen nucleotide sugar biosynthesis (map00541)
- Metabolic pathways (map01100)
- Biosynthesis of nucleotide sugars (map01250)

[References]
- Godfroid F et al. Genetic organisation of the lipopolysaccharide O-antigen biosynthesis region of brucella melitensis 16M (wbk). Res Microbiol 151:655-68 (2000) doi:10.1016/s0923-2508(00)90130-x
